# Transferred to 3.4.24.15
EC 3.4.99.31
Class: Hydrolases > Acting on peptide bonds (peptidases) > Endopeptidases of unknown catalytic mechanism (sub-subclass is currently empty)

## Comment
* Transferred entry: tissue endopeptidase degrading collagenase synthetic substrate. Now EC 3.4.24.15, thimet oligopeptidase

## History
* EC 3.4.99.31 created 1978, deleted 1992
